# Itaconate metabolism

Organism: Homo sapiens
Source: MitoCarta3.0 (Rath et al. 2021, PMID:33174596)

Members (6):
- ACOD1 (aconitate decarboxylase 1): (matrix)
- AUH (AU RNA binding methylglutaconyl-CoA hydratase): (matrix)
- CLYBL (citramalyl-CoA lyase): (matrix)
- SUCLA2 (succinate-CoA ligase ADP-forming subunit beta): (matrix)
- SUCLG1 (succinate-CoA ligase GDP/ADP-forming subunit alpha): (matrix)
- SUCLG2 (succinate-CoA ligase GDP-forming subunit beta): (matrix)

Parent terms: is a Carbohydrate metabolism
